Reaction: terpentedienyl-diphosphate diphosphate-lyase (terpentetriene-forming)
KEGG reaction R09684

[Equation]
Terpentedienyl diphosphate <=> Terpentetriene + Diphosphate

[Compounds]
- Diphosphate (C00013, H4P2O7)
- Terpentetriene (C19814, C20H32)
- Terpentedienyl diphosphate (C19815, C20H36O7P2)

[Substrate-product pairs]
- Terpentetriene / Terpentedienyl diphosphate (RC00637)

[Pathways]
- Biosynthesis of various antibiotics (map00998)
- Metabolic pathways (map01100)
- Biosynthesis of secondary metabolites (map01110)

[Modules]
- Terpentecin biosynthesis, GGAP => terpentecin (M00788)

[Enzymes]
- terpentetriene synthase (EC 4.2.3.36)

[Orthologs]
- terpentetriene synthase (cyc2, K19834)

[Cross-references]
- RHEA: 25620
